Pathway figure: The transcriptional response of G
Paper: Cobalt Resistance via Detoxification and Mineralization in the Iron-Reducing Bacterium Geobacter sulfurreducens. Hunter Dulay, et al. Front Microbiol. 2020;11:600463. PMC7726332, FIGURE 5
Candidate Homo sapiens genes, from OCR of the figure and alias matching: GLRX, SERPINF2, SERPINA2, CSN1S1, PAEP, DAG1, DMD, NOS1, SGCA, SNTA1, UTRN, SSPN, SGCE, SNTG2, SGCZ, DTNA, DTNB, SGCB, SGCD, SNTB1, SNTG1, MT1E

Caption: Model for the transcriptional response of G. sulfurreducens during growth under CoII stress. The figure illustrates pathways (upregulated, gold; downregulated, blue) differentially expressed under CoII stress. Proteins in gray represent proteins predicted to participate in the detoxification pathways that did not undergo differential expression. Additional information for the proteins and encoding genes is available in , . bCyt, Cytochrome b; CasABCD, CRISPR-Cas complex; b/cCyt, Cytochrome b or c; CydAB, Cytochrome bc oxidase complex; DGC, diguanylate cyclase; FdhT, formate dehydrogenase chaperone; FdnGHI, formate dehydrogenase; GRX, glutaredoxin; HgtR, hydrogen-dependent growth transcriptional regulator; HK, heme-binding histidine kinase; Hydr, Hydrolase; LP, lipoprotein; MauG, MauG-like diheme peroxidase; Mhc, monoheme cytochrome c; Mtd, mannitol dehydrogenase; PII, P-II family nitrogen regulator (PII-NG); Pcc, Porin-cytochrome complex; RNAP, RNA polymerase; UvrD, UV repair protein D (DNA helicase of the nucleotide excision repair pathway); Xrt, exosortase.
